# CD52
Organism: Homo sapiens
Protein name: CAMPATH-1 antigen

Receptors in cell-cell communication lists:
1. SIGLEC10 (Sialic acid-binding Ig-like lectin 10): listed by CellPhoneDB (via LIANA), CellPhoneDB v5, Cellinker (via LIANA), ConnectomeDB2025, ICELLNET v2, LIANA consensus, LRdb, NicheNet v2, connectomeDB2020; ligand-receptor; plasma membrane ligand; PMID 23685786, 29997173